hs6st2 (ZFIN:ZDB-GENE-030909-14)
Organism: Danio rerio
Type: Gene Ontology causal activity model

Annotated activities:
- hs6st2 has heparan sulfate 6-sulfotransferase activity [PMID 16009360]
- hs6st2 acts causally upstream of or within embryonic eye morphogenesis [PMID 17937808]
- hs6st2 acts causally upstream of or within branching involved in blood vessel morphogenesis [PMID 16009360]